Reaction: 5-hydroxybenzimidazole (MNXM1105099) + nicotinate beta-D-ribonucleotide (MNXM1108016) = nicotinate (MNXM274) + N1-(5-Phospho-alpha-D-ribosyl)-5-hydroxybenzimidazole (MNXM7577)
Not balanced or not checked.

The same reaction in each source database:
- ModelSEED: Nicotinate ribonucleotide + 5-hydroxybenzimidazole = H+ + Niacin + N1-(5-Phospho-alpha-D-ribosyl)-5-hydroxybenzimidazole

Names: Nicotinate-nucleotide 5-hydroxybenzimidazole phosphoribosyltransferase; NN5HBPRT

Source identifiers: ModelSEED rxn10582
MetaNetX MNXR191146
